Compound: 15,17(3)-Seco-F430-17(3)-acid
KEGG compound C21512

Properties:
* Formula: C42H53N6NiO14
* Exact mass: 923.2973
* Mol weight: 924.59

Reactions:
* ATP + Nickel-sirohydrochlorin a,c-diamide + 3 Reduced acceptor + H2O <=> ADP + Orthophosphate + 15,17(3)-Seco-F430-17(3)-acid + 3 Acceptor (R11628, EC 6.3.3.7)
* 15,17(3)-Seco-F430-17(3)-acid + ATP <=> Coenzyme F430 + ADP + Orthophosphate (R11629, EC 6.4.1.9)

Pathways:
* Porphyrin metabolism (map00860)
* Metabolic pathways (map01100)
* Biosynthesis of secondary metabolites (map01110)
* Microbial metabolism in diverse environments (map01120)
* Biosynthesis of cofactors (map01240)

Modules:
* Coenzyme F430 biosynthesis, sirohydrochlorin => coenzyme F430 (M00836)

Cross-references:
* PubChem: 336445150
